SLC16A5 (solute carrier family 16, member 5 (monocarboxylic acid transporter 6))
Signalling relations curated in SPIKE. Organism: Homo sapiens.

- Interacts with: VCL (IP) [PMID 16189514]